Pathway figure: Working model
Paper: Loss of desmocollin-2 confers a tumorigenic phenotype to colonic epithelial cells through activation of Akt/β-catenin signaling. Keli Kolegraff, et al. Mol Biol Cell. 2011 Apr 15;22(8):1121-1134. PMC3078068, F6

Caption: Working model. Loss of Dsc2 promotes cellular transformation and proliferation through activation of the Akt/β-catenin signaling pathway. (A1) Down-regulation of Dsc2 leads to activation of the EGFR (A2) and PI3K/Akt-dependent activation of β-catenin/TCF transcription in colonic epithelial cells. Activation of this pathway leads to enhanced cell proliferation and tumor growth in vitro and in vivo. The contribution of Wnt/β-catenin signaling (C), “solitary” Dsg2, or the additional prosurvival targets of Akt that may enhance tumorigenicity of Dsc2-deficient cells have not been directly investigated in this study. (B) Akt/β-catenin signaling. Akt is recruited to PIP3-rich regions of the plasma membrane via its pleckstrin homology domain, where it is activated by phosphorylation at residues Ser-473 and Thr-308. Active Akt has been shown to enhance β-catenin signaling either by phosphorylation of GSK-3β at Ser-9 or by directly phosphorylating β-catenin at Ser-552. Note that GSK-3 is also part of the β-catenin destruction complex of the Wnt pathway. (C) Wnt/β-catenin signaling. In the absence of a Wnt signal, β-catenin is bound by the destruction complex and targeted for degradation (not depicted). In the presence of Wnt ligands, Wnt binds to the Frizzled (Fz) and LRP coreceptors, leading to the dissociation of the GSK-3–containing destruction complex from β-catenin and thereby promoting accumulation of β-catenin. Abbreviations: CK, casein kinase; Dvl, Dishevelled; EGFR, epidermal growth factor receptor; Fz, Frizzled; GSK-3, glycogen synthase kinase 3; LRP, low-density lipoprotein receptor–related protein.
